Curated chemical-gene interactions, Comparative Toxicogenomics Database
Organism: Mus musculus

The compound deficiency results in increased expression of mRNA:
- Asns, Ddit4, Eif4ebp1, Fgf21, Sesn2, Trib3 (PMID 29449374)

The compound deficiency results in increased expression of protein:
- Atf4 (PMID 29449374)
- Ddit3 (PMID 16330322)

The compound deficiency results in increased phosphorylation of protein:
- Eif2ak4 (PMID 16330322)
- Eif2s1 (PMID 29449374)

The compound deficiency results in increased expression of:
- Atf5 (PMID 25704077)

Interactions in context:
- EIF2AK4 gene mutant form inhibits the reaction [the compound deficiency results in increased expression of ASNS mRNA] (PMID 29449374)
- EIF2AK4 gene mutant form inhibits the reaction [the compound deficiency results in increased expression of ATF4 protein] (PMID 29449374)
- the compound inhibits the reaction [KL gene mutant form results in increased expression of BAX protein] (PMID 25309793)
- H 1356 inhibits the reaction [the compound inhibits the reaction [KL gene mutant form results in increased expression of BAX protein]] (PMID 25309793)
- the compound inhibits the reaction [KL gene mutant form results in decreased expression of BCL2 protein] (PMID 25309793)
- H 1356 inhibits the reaction [the compound inhibits the reaction [KL gene mutant form results in decreased expression of BCL2 protein]] (PMID 25309793)
- the compound inhibits the reaction [KL gene mutant form results in decreased expression of BCL2L1 protein] (PMID 25309793)
- H 1356 inhibits the reaction [the compound inhibits the reaction [KL gene mutant form results in decreased expression of BCL2L1 protein]] (PMID 25309793)
- BMAL1 gene mutant form results in increased abundance of the compound (PMID 27056296)
- the compound inhibits the reaction [KL gene mutant form results in increased expression of CASP3 protein modified form] (PMID 25309793)
- H 1356 inhibits the reaction [the compound inhibits the reaction [KL gene mutant form results in increased expression of CASP3 protein modified form]] (PMID 25309793)
- the compound inhibits the reaction [KL gene mutant form results in decreased phosphorylation of CREB1 protein] (PMID 25309793)
- H 1356 inhibits the reaction [the compound inhibits the reaction [KL gene mutant form results in decreased phosphorylation of CREB1 protein]] (PMID 25309793)
- EIF2S1 protein mutant form inhibits the reaction [the compound deficiency results in increased expression of DDIT3 protein] (PMID 16330322)
- EIF2AK4 gene mutant form inhibits the reaction [the compound deficiency results in increased expression of DDIT4 mRNA] (PMID 29449374)
- EIF2AK4 gene mutant form affects the susceptibility to the compound deficiency (PMID 29449374)
- [EIF2AK4 gene mutant form affects the susceptibility to the compound deficiency] which results in increased expression of PABPC1 protein (PMID 29449374)
- [EIF2AK4 gene mutant form affects the susceptibility to the compound deficiency] which results in increased expression of RPS18 protein (PMID 29449374)
- [EIF2AK4 gene mutant form affects the susceptibility to the compound deficiency] which results in increased expression of RPS20 protein (PMID 29449374)
- [EIF2AK4 gene mutant form affects the susceptibility to the compound deficiency] which results in increased phosphorylation of RPS6KB1 protein (PMID 29449374)
- EIF2AK4 gene mutant form inhibits the reaction [the compound deficiency results in increased expression of EIF4EBP1 mRNA] (PMID 29449374)
- EIF2AK4 gene mutant form inhibits the reaction [the compound deficiency results in increased expression of FGF21 mRNA] (PMID 29449374)
- EIF2AK4 gene mutant form inhibits the reaction [the compound deficiency results in increased expression of SESN2 mRNA] (PMID 29449374)
- EIF2AK4 gene mutant form inhibits the reaction [the compound deficiency results in increased expression of TRIB3 mRNA] (PMID 29449374)
- EIF2AK4 gene mutant form inhibits the reaction [the compound deficiency results in increased phosphorylation of EIF2S1 protein] (PMID 29449374)
- Tunicamycin inhibits the reaction [[EIF2AK4 gene mutant form affects the susceptibility to the compound deficiency] which results in increased phosphorylation of RPS6KB1 protein] (PMID 29449374)
- GNAI2 gene mutant form inhibits the reaction [[Glucose co-treated with the compound] results in increased secretion of INS1 protein] (PMID 25205820)
- the compound inhibits the reaction [KL gene mutant form results in decreased phosphorylation of GSK3B protein] (PMID 25309793)
- H 1356 inhibits the reaction [the compound inhibits the reaction [KL gene mutant form results in decreased phosphorylation of GSK3B protein]] (PMID 25309793)
- the compound inhibits the reaction [KL gene mutant form results in decreased expression of IGF1 mRNA] (PMID 25309793)
- H 1356 inhibits the reaction [the compound inhibits the reaction [KL gene mutant form results in decreased expression of IGF1 mRNA]] (PMID 25309793)
- the compound inhibits the reaction [KL gene mutant form results in decreased expression of IGF1R mRNA] (PMID 25309793)
- H 1356 inhibits the reaction [the compound inhibits the reaction [KL gene mutant form results in decreased expression of IGF1R mRNA]] (PMID 25309793)
- [1-Methyl-3-isobutylxanthine co-treated with Dexamethasone co-treated with INS protein] results in decreased abundance of the compound analog (PMID 26820058)
- [Glucose co-treated with the compound] results in increased secretion of INS1 protein (PMID 25205820)
- the compound inhibits the reaction [KL gene mutant form results in decreased phosphorylation of MAPK1 protein] (PMID 25309793)
- the compound inhibits the reaction [KL gene mutant form results in decreased phosphorylation of MAPK3 protein] (PMID 25309793)
- the compound inhibits the reaction [KL gene mutant form results in increased abundance of Malondialdehyde] (PMID 25309793)
- the compound inhibits the reaction [KL gene mutant form results in increased phosphorylation of MAPK8 protein] (PMID 25309793)
- the compound inhibits the reaction [KL gene mutant form results in increased phosphorylation of MAPK9 protein] (PMID 25309793)
- H 1356 inhibits the reaction [the compound inhibits the reaction [KL gene mutant form results in decreased phosphorylation of MAPK1 protein]] (PMID 25309793)
- H 1356 inhibits the reaction [the compound inhibits the reaction [KL gene mutant form results in decreased phosphorylation of MAPK3 protein]] (PMID 25309793)
- H 1356 inhibits the reaction [the compound inhibits the reaction [KL gene mutant form results in increased abundance of Malondialdehyde]] (PMID 25309793)
- H 1356 inhibits the reaction [the compound inhibits the reaction [KL gene mutant form results in increased phosphorylation of MAPK8 protein]] (PMID 25309793)
- H 1356 inhibits the reaction [the compound inhibits the reaction [KL gene mutant form results in increased phosphorylation of MAPK9 protein]] (PMID 25309793)

Effects on cell and tissue processes:
- the compound inhibits the reaction [KL gene mutant form results in decreased activation of protein kinase B activity], in Hippocampus (PMID 25309793)
- H 1356 inhibits the reaction [the compound inhibits the reaction [KL gene mutant form results in decreased activation of protein kinase B activity]], in Hippocampus (PMID 25309793)
- [naphthalene affects amino acid biosynthetic process] which affects the abundance of the compound metabolite, in Lung (PMID 34498071)
- [Triiodothyronine results in decreased cellular amino acid homeostasis] which results in decreased abundance of the compound, in Adipose Tissue, Brown (PMID 30209975)
- [Choline deficiency co-treated with the compound co-treated with Dietary Fats] results in decreased cholesterol homeostasis, in Serum (PMID 32579995)
- [[Choline deficiency co-treated with the compound co-treated with Dietary Fats] results in decreased cholesterol homeostasis] which affects the abundance of Cholesterol, LDL, in Serum (PMID 32579995)
- [[Choline deficiency co-treated with the compound co-treated with Dietary Fats] results in decreased cholesterol homeostasis] which results in decreased abundance of Cholesterol, in Serum (PMID 32579995)
- [[Choline deficiency co-treated with the compound co-treated with Dietary Fats] results in decreased cholesterol homeostasis] which results in decreased abundance of Cholesterol, HDL, in Serum (PMID 32579995)
- the compound inhibits the reaction [KL gene mutant form results in increased lipid oxidation], in Hippocampus (PMID 25309793)
- H 1356 inhibits the reaction [the compound inhibits the reaction [KL gene mutant form results in increased lipid oxidation]], in Hippocampus (PMID 25309793)
- [2,4-diaminobutyric acid results in increased susceptibility to [N-(2-aminoethyl)glycine co-treated with the compound analog]] which results in increased negative regulation of cell population proliferation, in Motor Neurons, Hybrid Cells (PMID 31029734)
- the compound analog results in increased negative regulation of cell population proliferation, in Motor Neurons, Hybrid Cells (PMID 31029734)
- [the compound analog results in increased susceptibility to [2,4-diaminobutyric acid co-treated with N-(2-aminoethyl)glycine]] which results in increased negative regulation of cell population proliferation, in Motor Neurons, Hybrid Cells (PMID 31029734)
- [N-(2-aminoethyl)glycine results in increased susceptibility to [2,4-diaminobutyric acid co-treated with the compound analog]] which results in increased negative regulation of cell population proliferation, in Motor Neurons, Hybrid Cells (PMID 31029734)
- the compound deficiency results in increased negative regulation of translational initiation in response to stress, in Liver (PMID 29449374)
- EIF2AK4 gene mutant form inhibits the reaction [the compound deficiency results in increased negative regulation of translational initiation in response to stress], in Liver (PMID 29449374)
- the compound analog results in increased positive regulation of cell death, in Motor Neurons, Hybrid Cells (PMID 31029734)
- [2,4-diaminobutyric acid results in increased susceptibility to [N-(2-aminoethyl)glycine co-treated with the compound analog]] which results in increased positive regulation of cysteine-type endopeptidase activity involved in execution phase of apoptosis, in Motor Neurons, Hybrid Cells (PMID 31029734)
- the compound analog results in increased positive regulation of cysteine-type endopeptidase activity involved in execution phase of apoptosis, in Motor Neurons, Hybrid Cells (PMID 31029734)
- [the compound analog results in increased susceptibility to [2,4-diaminobutyric acid co-treated with N-(2-aminoethyl)glycine]] which results in increased positive regulation of cysteine-type endopeptidase activity involved in execution phase of apoptosis, in Motor Neurons, Hybrid Cells (PMID 31029734)
- [N-(2-aminoethyl)glycine results in increased susceptibility to [2,4-diaminobutyric acid co-treated with the compound analog]] which results in increased positive regulation of cysteine-type endopeptidase activity involved in execution phase of apoptosis, in Motor Neurons, Hybrid Cells (PMID 31029734)
- [EIF2AK4 gene mutant form affects the susceptibility to the compound deficiency] which results in increased positive regulation of TORC1 signaling, in Liver (PMID 29449374)
- AHR gene alternative form affects the reaction [[beta-Naphthoflavone affects primary metabolic process] which results in increased abundance of the compound], in Mammary Glands, Animal (PMID 29521512)
- AHR gene alternative form affects the reaction [[beta-Naphthoflavone affects primary metabolic process] which results in increased abundance of the compound], in Liver (PMID 29521512)
- [beta-Naphthoflavone affects primary metabolic process] which results in increased abundance of the compound, in Mammary Glands, Animal (PMID 29521512)
- [beta-Naphthoflavone affects primary metabolic process] which results in increased abundance of the compound, in Liver (PMID 29521512)
- the compound inhibits the reaction [KL gene mutant form results in increased protein oxidation], in Hippocampus (PMID 25309793)
- H 1356 inhibits the reaction [the compound inhibits the reaction [KL gene mutant form results in increased protein oxidation]], in Hippocampus (PMID 25309793)
- [cyanoginosin LR affects regulation of cellular amino acid metabolic process] which affects the abundance of the compound, in Serum (PMID 26984711)
- [cyanoginosin LR affects regulation of cellular amino acid metabolic process] which results in increased abundance of the compound, in Liver (PMID 26984711)
- [bisphenol A affects regulation of primary metabolic process] which results in decreased abundance of the compound, in Serum (PMID 30208560)
- [[bisphenol A co-treated with sodium arsenite] affects regulation of primary metabolic process] which affects the abundance of the compound, in Serum (PMID 30208560)
- [sodium arsenite affects regulation of primary metabolic process] which affects the abundance of the compound, in Serum (PMID 30208560)
- sodium arsenite inhibits the reaction [[bisphenol A affects regulation of primary metabolic process] which results in decreased abundance of the compound], in Serum (PMID 30208560)
- [Choline deficiency co-treated with the compound co-treated with Dietary Fats] results in decreased triglyceride homeostasis, in Serum (PMID 32579995)
- [[Choline deficiency co-treated with the compound co-treated with Dietary Fats] results in decreased triglyceride homeostasis] which results in decreased abundance of Triglycerides, in Serum (PMID 32579995)

Compound: Amino Acids (MeSH D000596)
